Olfr1046 (MGI:MGI:3030880)
GO-CAM causal activity model. Organism: Mus musculus.

Annotated activities:
- Or8k1 acts causally upstream of or within sensory perception of smell [PMID 14611657]
- Or8k1 acts causally upstream of or within G protein-coupled receptor signaling pathway [PMID 14611657]
- Or8k1 has olfactory receptor activity [PMID 14611657]
Other statements:
- Or8k1 (located in membrane) [PMID 14611657]